An enzyme

Reaction:
* ATP + 3-hydroxy-4-methylanthranilate = diphosphate + 3-hydroxy-4-methylanthranilyl-adenylate

Reactions in KEGG:
* ATP + 3-Hydroxy-4-methylanthranilate <=> Diphosphate + (3-Hydroxy-4-methylanthranilyl)adenylate (R11554)

Substrates:
* ATP; 3-hydroxy-4-methylanthranilate

Products:
* diphosphate; 3-hydroxy-4-methylanthranilyl-adenylate

This enzyme is 3-hydroxy-4-methylanthranilate adenylyltransferase.
EC 2.7.7.97
Class: Transferases > Transferring phosphorus-containing groups > Nucleotidyltransferases
Systematic name: ATP:3-hydroxy-4-methylanthranilate adenylyltransferase
Also called: acmA (gene name); sibE (gene name); actinomycin synthase I; 4-MHA-activating enzyme; ACMS I; actinomycin synthetase I; 4-MHA pentapeptide lactone synthase AcmA

Comment:
* The enzyme, characterized from the bacteria Streptomyces anulatus and Streptosporangium sibiricum, activates 3-hydroxy-4-methylanthranilate, a precursor of actinomycin antibiotics and the antitumor antibiotic sibiromycin, to an adenylate form, so it can be loaded onto a dedicated aryl-carrier protein.

Orthologs:
* 3-hydroxy-4-methylanthranilate adenylyltransferase (acmA, sibE, K21284)

History:
* EC 2.7.7.97 created 2016

References:
* Pfennig F et al. Molecular characterization of the genes of actinomycin synthetase I and of a 4-methyl-3-hydroxyanthranilic acid carrier protein involved in the assembly of the acylpeptide chain of actinomycin in Streptomyces. J Biol Chem 274:12508-16 (1999) PMID:10212227
* Giessen TW et al. A four-enzyme pathway for 3,5-dihydroxy-4-methylanthranilic acid formation and incorporation into the antitumor antibiotic sibiromycin. Biochemistry 50:5680-92 (2011) PMID:21612226
